Reaction catalysed:
- a primary alcohol + O2 = an aldehyde + H2O2
Rhea reactions: a primary alcohol + O2 = an aldehyde + H2O2 (RHEA:19829)
Cofactors recorded on its proteins: FAD (6)
Pathways recorded on its proteins:
- Energy metabolism; methane degradation (6)

Swiss-Prot proteins (6 in 4 organisms):
- Candida boidinii (Yeast): AOD1 (Q00922)
- Komagataella phaffii (strain ATCC 76273 / CBS 7435 / CECT 11047 / NRRL Y-11430 / Wegner 21-1) (Yeast) (Pichia pastoris): AOX1 (F2QY27), AOX2 (F2R038)
- Komagataella phaffii (strain GS115 / ATCC 20864) (Yeast) (Pichia pastoris): AOX1 (P04842), AOX2 (C4R702)
- Pichia angusta (Yeast) (Hansenula polymorpha): MOX (P04841)

This is EC 1.1.3.13, alcohol oxidase.
Other names: AOX; methanol oxidase
Class: Oxidoreductases (EC 1.-.-.-) > Acting on the CH-OH group of donors (EC 1.1.-.-) > With oxygen as acceptor (EC 1.1.3.-)
Comments:
- The enzymes from the fungi Candida methanosorbosa and several Basidiomycetes species contain an FAD cofactor.
- The enzyme from the phytopathogenic fungi Colletotrichum graminicola and Colletotrichum gloeosporioides utilize a mononuclear copper-radical mechanism.
- The enzyme acts on primary alcohols and unsaturated alcohols, and has much lower activity with branched-chain and secondary alcohols.
